A pathway in Homo sapiens.

Steps of the pathway (the order is not curated; it follows the arrows of the diagram):
1. BCL2 -> Differentiation; Survival; Proliferation
2. GAB2 {S147 at Ser147} -> (ARAF, BRAF, RAF1, KRAS, HRAS, NRAS)
3. (ARAF, BRAF, RAF1, KRAS, HRAS, NRAS) -> MAPK pathway (SPAG1, MAPK3, MAP3K2 {S164 at Ser164}, RPS6KA1 {T365 at Thr365}, EIF4B {S93 at Ser93, T420 at Thr420}, MAPK11 {Y182 at Tyr182}, HSPB1 {S15 at Ser15}, HSPB2, ATF2 {T71 at Thr71, T69 at Thr69}, MEF2C {S258 at Ser258}, MAPK1 {Y187 at Tyr187, T185 at Thr185}, MAPK14)
4. CRKL -> PIK3R1:PIK3CA complex
5. PIK3R1:PIK3CA complex -> (AKT1, AKT2, AKT3)
6. (AKT1, AKT2, AKT3) -> BCL2
7. DOK1 {S330 at Ser330} -> [JAK-STAT signaling]
8. [JAK-STAT signaling] -> Differentiation; Survival; Proliferation
9. ABL1 {Y644 at Tyr644} -> [JAK-STAT signaling]
10. [JAK-STAT signaling] -> Proliferation
11. SRC {Y426 at Tyr426} -> (CRKL, PXN {S133 at Ser133, S137 at Ser137}, PTK2, BCAR1)

Also drawn, without a connecting line: BCL9 {S278 at Ser278}; BCLAF1 {S290 at Ser290, T257 at Thr257, S285 at Ser285, S268 at Ser268, S287 at Ser287}

Gene products (45): SPAG1, BCR, BCL9, PIK3R1, SOS1, MAPK3, ABL1, CRKL, PXN, GRB2, PIK3CA, VAV1, ARAF, BRAF, RAF1, KRAS, HRAS, NRAS, SHC1, SHC2, SHC3, SHC4, GAB2, BCL2, MAP3K2, AKT1, AKT2, AKT3, RPS6KA1, EIF4B, MAPK11, HSPB1, HSPB2, ATF2, CBL, CRK, PTK2, BCAR1, MEF2C, SRC, BCLAF1, MAPK1, INPP5D, DOK1, MAPK14

This is the pathway: Effect of dasatinib on the BCR-ABL signaling pathway
Organism: Homo sapiens. WikiPathways WP5493.
Classified as: altered growth factor signaling pathway; leukemia pathway

Effect of dasatinib on the BCR-ABL signaling pathway, showing phosphorylation sites that were found to be suppressed by Dasatinib are shown (Pan et al). Key signaling events in the three major MAPK cascades were suppressed, including the activation loop phosphorylation sites of p38α/β (MAPK11) and ERK1/2 (MAPK1/MAPK3). 
Based on fig 6 from https://pmc.ncbi.nlm.nih.gov/articles/PMC2816010/Phosphorylation site information is based on the left-side panel in the figure; not all sites could be verified in independent sources (e.g. PhosphositePlus).

Linked pathways: JAK-STAT signaling
Diagram labels: Increased motility; Decreased adhesion
Notes on components:
- ARAF: OCR lexicon match: RAF
- BRAF: OCR lexicon match: RAF
- RAF1: OCR lexicon match: RAF
- KRAS: OCR lexicon match: RAS
- HRAS: OCR lexicon match: RAS
- NRAS: OCR lexicon match: RAS
- SHC1: OCR lexicon match: SHC
- SHC2 {Y428 at Tyr428}: OCR lexicon match: SHC
- SHC3: OCR lexicon match: SHC
- SHC4: OCR lexicon match: SHC
- GAB2 {S147 at Ser147}: OCR lexicon match: GAB2
- BCL2: OCR lexicon match: BCL2
- MAP3K2 {S164 at Ser164}: OCR lexicon match: MEKK2
- AKT1: OCR lexicon match: AKT
- AKT2: OCR lexicon match: AKT
- AKT3: OCR lexicon match: AKT
- RPS6KA1 {T365 at Thr365}: OCR lexicon match: RSK
- EIF4B {S93 at Ser93, T420 at Thr420}: OCR lexicon match: EIF4B
- HSPB1 {S15 at Ser15}: OCR lexicon match: HSP27
- HSPB2: OCR lexicon match: HSP27
- ATF2 {T71 at Thr71, T69 at Thr69}: OCR lexicon match: ATF2
- CBL: OCR lexicon match: CBL
- CRK: OCR lexicon match: CRK
- PTK2: OCR lexicon match: FAK
- BCAR1: OCR lexicon match: CAS
- MEF2C {S258 at Ser258}: OCR lexicon match: MEF2C
- SRC {Y426 at Tyr426}: OCR lexicon match: SRC
- BCLAF1 {S290 at Ser290, T257 at Thr257, S285 at Ser285, S268 at Ser268, S287 at Ser287}: OCR lexicon match: BCLAF1
References:
- Pan C et al. (2009) Global effects of kinase inhibitors on signaling networks revealed by quantitative phosphoproteomics. Mol Cell Proteomics. PMID 19651622